Relations of Homo sapiens CMC1 in Comparative Toxicogenomics Database, through Pathway Commons
This database curates links between chemicals and genes. Its gene-to-gene pairs are inferred by rule, often only because both genes are linked to the same chemical, so the cited papers may not show a direct effect.

CMC1 has its state changed by AQP7 [PMID 11972053, 32406909]; AQP9 [PMID 11972053, 19341753, 32406909]; AS3MT [PMID 28537708, 32406909]; CTSL [PMID 23968587, 32406909]; GSTO1 [PMID 16930657, 32406909]; PNP [PMID 12928150, 19248796, 32406909]; SLCO1B1 [PMID 16479312, 32406909].
CMC1 is affected by 17beta-estradiol [PMID 23019147]; arsenite(3-) [PMID 32406909]; benzo[a]pyrene [PMID 27901495]; bisphenol A [PMID 29275510, 30248606, 30816183, 33376534, 34947998]; cyclosporin A [PMID 25562108]; doxorubicin [PMID 29803840]; sodium arsenite [PMID 29319823]; urethane [PMID 28818685]; valproic acid [PMID 29154799]; volatile organic compound [PMID 20823639].
CMC1 is in a complex with G3BP1.